One subsystem of Yilmaz2016 - Genome scale metabolic model - Caenorhabditis elegans (iCEL1273) (BioModels MODEL1604210000), a genome-scale metabolic model of Caenorhabditis elegans: 13 reactions and 80 genes.

1. UTP:alpha-D-glucose-1-phosphate uridylyltransferase
   D-Glucose 1-phosphate + H+ + UTP ⇌ Diphosphate + UDPglucose  (cytosol)
   Genes: D1005.2 or rml-1 [K08E3.5]

2. UDP-glucose:NAD+ 6-oxidoreductase
   H2O + 2 Nicotinamide adenine dinucleotide + UDPglucose → 3 H+ + 2 Nicotinamide adenine dinucleotide - reduced + UDP-D-glucuronate  (cytosol)
   Genes: sqv-4

3. UDPglucuronate beta-D-glucuronosyltransferase (acceptor-unspecific); beta-D-glucuronoside glucuronosohydrolase
   H2O + UDP-D-glucuronate → D-Glucuronate + H+ + UDP  (cytosol)
   Genes: (C03A7.13 or C55H1.1 or F10D2.12 or F54C1.1 or H10D18.6 or ugt-67 [H23N18.4] or K04A8.10 or ugt-1 or ugt-10 or ugt-11 or ugt-12 or ugt-13 or ugt-14 or ugt-15 or ugt-16 or ugt-17 or ugt-18 or ugt-19 or ugt-2 or ugt-20 or ugt-21 or ugt-22 or ugt-23 or ugt-24 or ugt-25 or ugt-26 or ugt-27 or ugt-29 or ugt-3 or ugt-30 or ugt-31 or ugt-32 or ugt-33 or ugt-34 or ugt-35 or ugt-36 or ugt-37 or ugt-38 or ugt-39 or ugt-4 or ugt-40 or ugt-41 or ugt-42 or ugt-43 or ugt-44 or ugt-45 or ugt-46 or ugt-47 or ugt-48 or ugt-49 or ugt-5 or ugt-50 or ugt-51 or ugt-52 or ugt-53 or ugt-54 or ugt-55 or ugt-56 or ugt-58 or ugt-59 or ugt-6 or ugt-60 or ugt-61 or ugt-62 or ugt-63 or ugt-64 or ugt-65 or ugt-7 or ugt-8 or ugt-9) and (Y105E8B.9)

4. gulonate dehydrogenase, endoplasmic reticulum
   D-Glucuronate + H+ + Nicotinamide adenine dinucleotide phosphate - reduced ⇌ L-Gulonate + Nicotinamide adenine dinucleotide phosphate  (cytosol)
   Genes: unknown gene

5. L-Gulonate:NAD+ 3-oxidoreductase
   L-Gulonate + Nicotinamide adenine dinucleotide ⇌ 3-Dehydro-L-gulonate + H+ + Nicotinamide adenine dinucleotide - reduced  (cytosol)
   Genes: Y71F9B.9

6. dehydro-L-gulonate decarboxylase
   3-Dehydro-L-gulonate + H+ → CO2 + L-Xylulose  (cytosol)
   Genes: unknown gene

7. Xylitol:NADP+ 4-oxidoreductase (L-xylulose-forming)
   H+ + Nicotinamide adenine dinucleotide phosphate - reduced + L-Xylulose ⇌ Nicotinamide adenine dinucleotide phosphate + Xylitol  (cytosol)
   Genes: dhs-21

8. xylitol:NADP+ oxidoreductase
   H+ + Nicotinamide adenine dinucleotide phosphate - reduced + D-Xylose ⇌ Nicotinamide adenine dinucleotide phosphate + Xylitol  (cytosol)
   Genes: Y39G8B.1

9. xylitol dehydrogenase (D-xyulose-forming)
   Nicotinamide adenine dinucleotide + Xylitol ⇌ H+ + Nicotinamide adenine dinucleotide - reduced + D-Xylulose  (cytosol)
   Genes: R04B5.5 or R04B5.6

10. ATP:D-xylulose 5-phosphotransferase
   ATP + D-Xylulose → ADP + H+ + D-Xylulose 5-phosphate  (cytosol)
   Genes: R08D7.7

11. L-arabinitol 4-dehydrogenase
   L-Arabinitol + Nicotinamide adenine dinucleotide ⇌ H+ + Nicotinamide adenine dinucleotide - reduced + L-Xylulose  (cytosol)
   Genes: unknown gene

12. L-Arabitol:NAD+ 1-oxidoreductase
   L-Arabinose + H+ + Nicotinamide adenine dinucleotide - reduced ⇌ L-Arabinitol + Nicotinamide adenine dinucleotide  (cytosol)
   Genes: Y39G8B.1

13. L-Arabitol:NADP+ 1-oxidoreductase
   L-Arabinose + H+ + Nicotinamide adenine dinucleotide phosphate - reduced ⇌ L-Arabinitol + Nicotinamide adenine dinucleotide phosphate  (cytosol)
   Genes: Y39G8B.1

Subsystem: Pentose and glucuronate interconversions